Operon: ycgZ-ymgA-ariR-ymgC
Species: Escherichia coli K-12 MG1655
Database: RegulonDB 14.5
Location: 1215789-1216996, forward strand
Promoter sequences: the transcription start is the capital letter

Genes in order:
1. ycgZ (b1164): putative two-component system connector protein YcgZ
2. ymgA (b1165): putative two-component system connector protein YmgA
3. ariR (b1166): putative two-component system connector protein AriR
4. ymgC (b1167): protein YmgC

Transcription units:
- ycgZ. Weak evidence.
- ymgA, ariR. Weak evidence.
- ymgC. Weak evidence.
- ycgZ, ymgA, ariR, ymgC, from promoter ycgZp (sigma70), start -37 from ycgZ, sequence gcaaaaaattaatttatcattctgtacacatatttcgtacaagtttgctattgttacttcActtaacattgattaacattt; activated by MarA; repressed by BluR. Strong evidence, PMID 19240136, 17765265, 17222132, 17609140, 19172264.
- ariR; activated by CysB-O-acetyl-L-serine, ppGpp. Unrated evidence.
- ycgZ, ymgA, ariR, ymgC, from promoter ycgZp2 (sigma38), start -37 from ycgZ, sequence gcaaaaaattaatttatcattctgtacacatatttcgtacaagtttgctattgttacttcActtaacattgattaacattt; activated by MarA; repressed by BluR. Strong evidence, PMID 19240136, 17765265, 17222132, 17609140, 19172264.
